MNXR164767: omega-hydroxyceramide transacylase

Reaction: N-[30-(9Z,12Z-octadecadienoyloxy)-triacontanoyl]-sphing-4-enine + a diacyl-sn-glycerol = a linoleate-containing triacyl-sn-glycerol + N-(30-hydroxytriacontanoyl)-sphing-4-enine
Not balanced or not checked.
Compounds:
- N-[30-(9Z,12Z-octadecadienoyloxy)-triacontanoyl]-sphing-4-enine (MNXM724998; chebi:34862), C66H125NO5, charge 0, SMILES CCCCC/C=C\C/C=C\CCCCCCCC(=O)OCCCCCCCCCCCCCCCCCCCCCCCCCCCCCC(=O)N[C@@H](CO)[C@H](O)/C=C/CCCCCCCCCCCCC
- a diacyl-sn-glycerol (MNXM743878; metacycM:Diacyl-sn-Glycerols), C3H5O3*3, charge 0, SMILES [*]OCC(CO[*])O[*]
- a linoleate-containing triacyl-sn-glycerol (MNXM732990; metacycM:Linoleate-containing-TGs), C6H5O6*3, charge 0, SMILES [*]C(=O)OCC(COC([*])=O)OC([*])=O
- N-(30-hydroxytriacontanoyl)-sphing-4-enine (MNXM745562; chebi:138664), C48H95NO4, charge 0, SMILES CCCCCCCCCCCCC/C=C/[C@@H](O)[C@H](CO)NC(=O)CCCCCCCCCCCCCCCCCCCCCCCCCCCCCO
EC numbers: 2.3.1.296 (omega-hydroxyceramide transacylase)

The same reaction in each source database:
- MetaCyc RXN-20357: a linoleate-containing triacyl-sn-glycerol + N-(30-hydroxytriacontanoyl)-sphingosine => ceramide E(C30:0)OS(C18:1) + a diacyl-sn-glycerol
